Organism: Homo sapiens

Regulation collected from pathway and interaction resources:
- PRKCA (Protein kinase C alpha type) acts on [this gene product] [PhosphoSite, iPTMnet; PMID 19095658, 22101235, 25451919]
- HNF4A (Hepatocyte nuclear factor 4-alpha) acts on [this gene product] [SPIKE; PMID 12514743, 14742674]
- NR1I2+RXRA complex activates [this gene product] [SPIKE; PMID 19158313]
- VDR (Vitamin D3 receptor) activates [this gene product] [SPIKE; PMID 11991950]
- Signalling regulators without a cited paper, each activates [this gene product]: ABCB1 [Wang]
- Signalling regulators without a cited paper, each inhibits [this gene product]: PIK3CG [Wang]
- Signalling regulators without a cited paper, each acts on [this gene product]: PRKACA [PhosphoSite, iPTMnet]
- NR1I2 (Nuclear receptor subfamily 1 group I member 2) induces transcription of [this gene product] [DoRothEA-A, ExTRI, HOCOMOCO, HTRI, HTRIdb, NTNU.Curated, SIGNOR, TRRUST, DoRothEA confidence A; PMID 10403778, 10570062, 10611146, 10772626, 10935643, 11114890, 11329060, 11336976, 11581012, 11602521, 11602528, 11991950, 12072427, 12130689, 12167569, 12417264, 12514743, 12542705, 12601364, 12606758, 12664659, 12781341, 12851153, 15100175, 15180306, 15269186, 15367577, 15499176, 15523048, 15650019, 15698577, 16013442, 16219912, 16455805, 16608838, 17035600, 17293382, 17429319, 17526937, 17764444, 18096673, 18299335, 18332045, 18540626, 18784074, 18805405, 19074998, 19077665, 19129222, 19138736, 19171678, 19232333, 19686701, 19712670, 19934400, 20171174, 20538721, 20736322, 20942813, 21292004, 21311750, 21342487, 21733184, 21920351, 22976785, 22982774, 23179081, 23536728, 23732298, 23807564, 23891548, 23928187, 9727070]
- NR1I3 (Nuclear receptor subfamily 1 group I member 3) induces transcription of [this gene product] [ExTRI, GEREDB, NTNU.Curated; PMID 11114890, 12130689, 12167569, 12514743, 12664659, 15698577, 15990349, 18677425, 18805405, 19686701, 20580705, 20642445, 22363234]
- HNF4A (Hepatocyte nuclear factor 4-alpha) induces transcription of [this gene product] [ARACNe-GTEx, DoRothEA-A, ExTRI, HTRI, HTRIdb, NTNU.Curated, ORegAnno, PAZAR, TRRUST, DoRothEA confidence A; PMID 12514743, 14742674, 15698577, 16455805, 17344340, 17764444, 19077665, 19934400, 20926756, 21952236]
- VDR (Vitamin D3 receptor) induces transcription of [this gene product] [DoRothEA-A, ExTRI, HTRI, HTRIdb, SIGNOR, TRRUST, DoRothEA confidence A; PMID 11723248, 11991950, 12147248, 12167569, 15205382, 15358113, 18400206, 19581388, 19712670, 22939842]
- NR3C1 (Glucocorticoid receptor) induces transcription of [this gene product] [ExTRI, NTNU.Curated; PMID 10772626, 11602528, 17572486, 18805405, 7499421]
- CEBPA (CCAAT/enhancer-binding protein alpha) induces transcription of [this gene product] [ExTRI, NTNU.Curated, PAZAR, TRRUST, DoRothEA confidence A; PMID 12542705, 12695546, 15100175, 15778453]
- FOXA3 (Hepatocyte nuclear factor 3-gamma) induces transcription of [this gene product] [ExTRI, TRRUST, DoRothEA confidence D; PMID 12695546, 19706729, 19934400]
- NFKB1 complex represses transcription of [this gene product] [DoRothEA-A, ExTRI, GEREDB, HTRI, TRRUST; PMID 11495920, 16608838, 19002106]
- NFKB1+NFKB2 complex represses transcription of [this gene product] [DoRothEA-A, ExTRI, GEREDB, HTRI, TRRUST; PMID 11495920, 16608838, 19002106]
- NFKB1+REL complex represses transcription of [this gene product] [DoRothEA-A, ExTRI, GEREDB, HTRI, TRRUST; PMID 11495920, 16608838, 19002106]
- NFKB1+RELA complex represses transcription of [this gene product] [DoRothEA-A, ExTRI, GEREDB, HTRI, TRRUST; PMID 11495920, 16608838, 19002106]
- NFKB1+RELB complex represses transcription of [this gene product] [DoRothEA-A, ExTRI, GEREDB, HTRI, TRRUST; PMID 11495920, 16608838, 19002106]
- NFKB2 complex represses transcription of [this gene product] [DoRothEA-A, ExTRI, GEREDB, HTRI, TRRUST; PMID 11495920, 16608838, 19002106]
- NFKB2+REL complex represses transcription of [this gene product] [DoRothEA-A, ExTRI, GEREDB, HTRI, TRRUST; PMID 11495920, 16608838, 19002106]
- NFKB2+RELA complex represses transcription of [this gene product] [DoRothEA-A, ExTRI, GEREDB, HTRI, TRRUST; PMID 11495920, 16608838, 19002106]
- NFKB2+RELB complex represses transcription of [this gene product] [DoRothEA-A, ExTRI, GEREDB, HTRI, TRRUST; PMID 11495920, 16608838, 19002106]
- REL complex represses transcription of [this gene product] [DoRothEA-A, ExTRI, GEREDB, HTRI, TRRUST; PMID 11495920, 16608838, 19002106]
- RELA complex represses transcription of [this gene product] [DoRothEA-A, ExTRI, GEREDB, HTRI, TRRUST; PMID 11495920, 16608838, 19002106]
- RELA+RELB complex represses transcription of [this gene product] [DoRothEA-A, ExTRI, GEREDB, HTRI, TRRUST; PMID 11495920, 16608838, 19002106]
- RELB complex represses transcription of [this gene product] [DoRothEA-A, ExTRI, GEREDB, HTRI, TRRUST; PMID 11495920, 16608838, 19002106]
- REL+RELA complex represses transcription of [this gene product] [DoRothEA-A, ExTRI, GEREDB, HTRI, TRRUST; PMID 11495920, 16608838, 19002106]
- REL+RELB complex represses transcription of [this gene product] [DoRothEA-A, ExTRI, GEREDB, HTRI, TRRUST; PMID 11495920, 16608838, 19002106]
- RXRA (Retinoic acid receptor RXR-alpha) induces transcription of [this gene product] [DoRothEA-A, HTRI, HTRIdb, TRRUST, DoRothEA confidence A; PMID 16608838, 18400206, 19712670]
- FOXM1 (Forkhead box protein M1) induces transcription of [this gene product] [ExTRI, NTNU.Curated, TRRUST, DoRothEA confidence D; PMID 12695546, 15100175]
- NCOR2 (Nuclear receptor corepressor 2) represses transcription of [this gene product] [ExTRI, NTNU.Curated; PMID 12072427, 19934400]
- RELA (Transcription factor p65) represses transcription of [this gene product] [DoRothEA-A, GEREDB, HTRI, HTRIdb, TRRUST, DoRothEA confidence A; PMID 16608838, 19002106]
- SP1 (Transcription factor Sp1) induces transcription of [this gene product] [ExTRI, RegNetwork, TRED, TRRUST, DoRothEA confidence A; PMID 11495920, 15100175]
- CEBPB (CCAAT/enhancer-binding protein beta) induces transcription of [this gene product] [ExTRI, HTRI, HTRIdb, DoRothEA confidence D; PMID 15778453]
- DBP (D site-binding protein) induces transcription of [this gene product] [ExTRI, GEREDB, SIGNOR, TRRUST, DoRothEA confidence D; PMID 18004209]
- E2F4 (Transcription factor E2F4) regulates transcription of [this gene product] [HTRIdb; PMID 17531812]
- HDAC1 (Histone deacetylase 1) represses transcription of [this gene product] [TRRUST; PMID 21996064]
- HNF1A (Hepatocyte nuclear factor 1-alpha) induces transcription of [this gene product] [DoRothEA-A, HTRI, HTRIdb, ORegAnno, PAZAR, DoRothEA confidence A; PMID 14742674]
- JUN (Transcription factor Jun) induces transcription of [this gene product] [ORegAnno, DoRothEA confidence D; PMID 14742674]
- MYC (Myc proto-oncogene protein) induces transcription of [this gene product] [TRRUST, DoRothEA confidence D; PMID 14575816]
- NCOA6 (Nuclear receptor coactivator 6) induces transcription of [this gene product] [TRRUST; PMID 21292004]
- NFIL3 (Nuclear factor interleukin-3-regulated protein) represses transcription of [this gene product] [ExTRI, GEREDB, SIGNOR; PMID 18004209]
- NR1H3 (Oxysterols receptor LXR-alpha) induces transcription of [this gene product] [ExTRI, NTNU.Curated; PMID 23732298]
- PPARA (Peroxisome proliferator-activated receptor alpha) induces transcription of [this gene product] [ExTRI, NTNU.Curated; PMID 23295386]
- USF1 (Upstream stimulatory factor 1) induces transcription of [this gene product] [DoRothEA-A, HTRI, HTRIdb, ORegAnno, DoRothEA confidence A; PMID 14742674]
- hsa-miR-27b targets the mRNA of [this gene product] [miRTarBase; PMID 19581388]
- Small molecules without a cited paper, each acts on [this gene product]: 10113978, 11354606, 11643449, 126941, 13342, 135398738, 176870, 208908, 216239, 2179, 2478, 25126798, 2577, 2578, 2733526, 3005573, 3081361, 31703, 3385, 3397, 36314, 36462, 3657, 3902, 4212, 42611257, 448537, 4493, 457193, 460612, 49806720, 5291, 5329102, 57379345, 5743, 5746, 5755, 5865, 6253, 644241, 6445540, 657181, 667490, 6918992, 71226662, 71584930, 9823820, 9854073, 9935639 [CancerDrugsDB]
- Phosphorylation at Thr92 by PRKCA [PhosphoSite]
- Phosphorylation at Ser100 by PRKCA [PhosphoSite]
- Phosphorylation at Thr103 by PRKCA [PhosphoSite]
- Phosphorylation at Ser116 by PRKACA [PhosphoSite]; PRKCA [PhosphoSite]
- Phosphorylation at Ser119 by PRKACA [PhosphoSite]; PRKCA [PhosphoSite]
- Phosphorylation at Ser131 by PRKCA [PhosphoSite]
- Phosphorylation at Ser134 by PRKACA [PhosphoSite]; PRKCA [PhosphoSite]
- Phosphorylation at Thr136 by PRKCA [PhosphoSite]
- Phosphorylation at Ser139 by PRKCA [PhosphoSite]
- Phosphorylation at Ser259 by PRKACA [PhosphoSite]; PRKCA [PhosphoSite]
- Phosphorylation at Thr264 by PRKCA [PhosphoSite]
- Phosphorylation at Thr284 by PRKCA [PhosphoSite]
- Phosphorylation at Ser398 by PRKCA [PhosphoSite]
- Phosphorylation at Ser420 by PRKCA [PhosphoSite]
- Phosphorylation at Ser478 by PRKACA [PhosphoSite]
- Binding partners, no direction known: UGT2B7 [BioGRID, HINT, HPRD, Lit-BM-17; PMID 19158361, 15611481, 24366439, 15486048]

Intercellular roles and location: intracellular, receptor, transmembrane, transmembrane predicted

Target: CYP3A4
Identifier: P08684
Protein name: Cytochrome P450 3A4